Succinate dehydrogenase, inhibited leads to Decrease, Coupling of oxidative phosphorylation
Key event relationship 3233, AOP-Wiki
Upstream event: Succinate dehydrogenase, inhibited
Downstream event: Decrease, Coupling of oxidative phosphorylation

Part of:
- Succinate dehydrogenase (SDH) inhibition leads to oxidative stress (AOP 534)